MNXR159123: Lecithin-Cholesterol Acyltransferase, Formation of 1-Eicosapentenoylglycerophosphocholine (Delta 5, 8, 11, 14, 17)

Reaction: Cholesterol ester (from FULLR2) (MNXM10930) + 1-Eicosapentenoylglycerophosphocholine (Delta 5, 8, 11, 14, 17), Sn1-Lpc (20:5) (MNXM744814) = cholesterol (MNXM726122) + phosphatidylcholine(1+) (MNXM726687)
Not balanced or not checked.
Compounds:
- Cholesterol ester (from FULLR2) (MNXM10930; biggM:xolest2_hs), C28H45O2*, charge 0, SMILES [*]C(=O)O[C@H]1CC[C@@]2(C)C(=CC[C@H]3[C@@H]4CC[C@H]([C@H](C)CCCC(C)C)[C@@]4(C)CC[C@@H]32)C1
- 1-Eicosapentenoylglycerophosphocholine (Delta 5, 8, 11, 14, 17), Sn1-Lpc (20:5) (MNXM744814; biggM:pcholn205_hs), C28H49NO7P, charge 1, SMILES CC/C=C/C/C=C/C/C=C/C/C=C/C/C=C/CCCC(=O)OC[C@@H](O)COP(=O)(O)OCC[N+](C)(C)C
- cholesterol (MNXM726122; chebi:16113), C27H46O, charge 0, SMILES CC(C)CCC[C@@H](C)[C@H]1CC[C@H]2[C@@H]3CC=C4C[C@@H](O)CC[C@]4(C)[C@H]3CC[C@]12C
- phosphatidylcholine(1+) (MNXM726687; chebi:49183), C10H19NO8P*2, charge 1, SMILES [*]C(=O)OCC(COP(=O)(O)OCC[N+](C)(C)C)OC([*])=O

The same reaction in each source database:
- BiGG LCAT35e (Lecithin-Cholesterol Acyltransferase, Formation of 1-Eicosapentenoylglycerophosphocholine (Delta 5, 8, 11, 14, 17)): Cholesterol ester (from FULLR2) + 1-Eicosapentenoylglycerophosphocholine (Delta 5, 8, 11, 14, 17), Sn1-Lpc (20:5) = Chsterol c + Phosphatidylcholine (homo sapiens)
